Thiosulfates
Mus musculus, Comparative Toxicogenomics Database, MeSH D013885

Effects on cell and tissue processes:
- sodium tetrasulfide inhibits the reaction [Thiosulfates results in increased cellular response to cadmium ion], in Hepatocytes, Cells, Cultured (PMID 29116755)
- Thiosulfates results in increased cellular response to cadmium ion, in Hepatocytes, Cells, Cultured (PMID 29116755)
- sodium tetrasulfide inhibits the reaction [Thiosulfates results in increased cellular response to stress], in Hepatocytes, Cells, Cultured (PMID 29116755)
- Thiosulfates results in increased cellular response to stress, in Hepatocytes, Cells, Cultured (PMID 29116755)
- Sodium Nitrite promotes the reaction [Thiosulfates inhibits the reaction [Cyanides results in increased negative regulation of cytochrome-c oxidase activity]], in Brain, Mitochondria (PMID 21751223)
- Thiosulfates inhibits the reaction [Cyanides results in increased negative regulation of cytochrome-c oxidase activity], in Brain, Mitochondria (PMID 21751223)
- sodium tetrasulfide inhibits the reaction [Thiosulfates results in increased positive regulation of cell death], in Hepatocytes, Cells, Cultured (PMID 29116755)
- Thiosulfates results in increased positive regulation of cell death, in Hepatocytes, Cells, Cultured (PMID 29116755)
- [[sodium tetrasulfide co-treated with Cadmium Chloride] results in increased sulfur compound biosynthetic process] which results in increased chemical synthesis of Thiosulfates, in Hepatocytes, Cells, Cultured (PMID 29116755)
